iUMNK88_1353: Glycerophospholipid Metabolism (part 1 of 2)
Organism: Escherichia coli UMNK88
246 reactions and 24 genes.

- H+ + Cis-octadec-11-enoyl-[acyl-carrier protein] (n-C18:1) + Phosphate → Acyl carrier protein + Octadecanoyl-phosphate (n-C18:1) in the cytosol. Acyl-(acyl carrier protein):phosphate acyltransferase (C18:1), encoded by acpP and plsX.
- Glycerol 3-phosphate + Octadecanoyl-phosphate (n-C18:1) → 1-octadec-11-enoyl-sn-glycerol 3-phosphate + H+ + Phosphate in the cytosol. Acyl-phosphate:glycerol-3-phosphate acyltransferase (C18:1), encoded by UMNK88_3811.
- 1-octadec-11-enoyl-sn-glycerol 3-phosphate + Cis-octadec-11-enoyl-[acyl-carrier protein] (n-C18:1) → Acyl carrier protein + 1,2-dioctadec-11-enoyl-sn-glycerol 3-phosphate in the cytosol. 1-octadec-7-enoyl-sn-glycerol 3-phosphate O-acyltransferase (n-C18:1) (EC 2.3.1.51), encoded by UMNK88_3773.
- CTP + H+ + 1,2-dioctadec-11-enoyl-sn-glycerol 3-phosphate → CDP-1,2-dioctadec-11-enoylglycerol + Diphosphate in the cytosol. CDP-diacylglycerol synthetase (n-C18:1) (EC 2.7.7.41), encoded by UMNK88_180.
- CDP-1,2-dioctadec-11-enoylglycerol + H2O → CMP + 2 H+ + 1,2-dioctadec-11-enoyl-sn-glycerol 3-phosphate in the cytosol. CDP-Diacylglycerol pyrophostatase (n-C18:1) (EC 3.6.1.26), encoded by cdh.
- H2O + 1,2-dioctadec-11-enoyl-sn-glycerol 3-phosphate → 1,2-Diacyl-sn-glycerol (dioctadec-11-enoyl, n-C18:1) + Phosphate in the cytosol. Phosphatidate phosphatase (n-C18:1), encoded by UMNK88_1609.
- 1,2-Diacyl-sn-glycerol (dioctadec-11-enoyl, n-C18:1) + ATP → ADP + H+ + 1,2-dioctadec-11-enoyl-sn-glycerol 3-phosphate in the cytosol. Diacylglycerol kinase (n-C18:1), encoded by UMNK88_4898.
- CDP-1,2-dioctadec-11-enoylglycerol + Glycerol 3-phosphate → CMP + H+ + Phosphatidylglycerophosphate (dioctadec-11-enoyl, n-C18:1) in the cytosol. Phosphatidylglycerol synthase (n-C18:1) (EC 2.7.8.5), encoded by pgsA.
- H2O + Phosphatidylglycerophosphate (dioctadec-11-enoyl, n-C18:1) → Phosphatidylglycerol (dioctadec-11-enoyl, n-C18:1) + Phosphate in the cytosol. Phosphatidylglycerol phosphate phosphatase (n-C18:1) (EC 3.1.3.27), encoded by UMNK88_1609 or UMNK88_468.
- 2 S-Adenosyl-L-methionine + Phosphatidylglycerol (dioctadec-11-enoyl, n-C18:1) → 2 S-Adenosyl-L-homocysteine + Cyclopropane phosphatidylglycerol (dioctadec-11,12-cyclo-anoyl, n-C18:0 cyclo) + 2 H+ in the cytosol. Cyclopropane fatty acid synthase (Phosphatidylglycerol, n-C18:0) (EC 2.1.1.79), encoded by UMNK88_2123.
- 2-Acyl-sn-glycero-3-phosphoethanolamine (n-C18:1) + Phosphatidylglycerol (dioctadec-11-enoyl, n-C18:1) → Acyl phosphatidylglycerol (n-C18:1) + Sn-Glycero-3-phosphoethanolamine in the cytosol. Lysophospholipase L2 (acyltransferase, 2-acyl-glycerophosphoethanolamine, n-C18:1), encoded by UMNK88_4638.
- Sn-Glycero-3-phosphoethanolamine + H2O → Ethanolamine + Glycerol 3-phosphate + H+ in the cytosol. Glycerophosphodiester phosphodiesterase (Glycerophosphoethanolamine) (EC 3.1.4.46, 3.1.4.2), encoded by UMNK88_4216.
- Dodecanoly-phosphate (n-C12:0) + Glycerol 3-phosphate → 1-dodecanoyl-sn-glycerol 3-phosphate + H+ + Phosphate in the cytosol. Acyl-phosphate:glycerol-3-phosphate acyltransferase (C12:0), encoded by UMNK88_3811.
- 1-dodecanoyl-sn-glycerol 3-phosphate + Dodecanoyl-ACP (n-C12:0ACP) → Acyl carrier protein + 1,2-didodecanoyl-sn-glycerol 3-phosphate in the cytosol. 1-tetradecanoyl-sn-glycerol 3-phosphate O-acyltransferase (n-C12:0) (EC 2.3.1.51), encoded by UMNK88_3773.
- CTP + H+ + 1,2-didodecanoyl-sn-glycerol 3-phosphate → CDP-1,2-didodecanoylglycerol + Diphosphate in the cytosol. CDP-diacylglycerol synthetase (n-C12:0) (EC 2.7.7.41), encoded by UMNK88_180.
- CDP-1,2-didodecanoylglycerol + H2O → CMP + 2 H+ + 1,2-didodecanoyl-sn-glycerol 3-phosphate in the cytosol. CDP-Diacylglycerol pyrophostatase (n-C12:0) (EC 3.6.1.26), encoded by cdh.
- H2O + 1,2-didodecanoyl-sn-glycerol 3-phosphate → 1,2-Diacyl-sn-glycerol (didodecanoyl, n-C12:0) + Phosphate in the cytosol. Phosphatidate phosphatase (n-C12:0), encoded by UMNK88_1609.
- 1,2-Diacyl-sn-glycerol (didodecanoyl, n-C12:0) + ATP → ADP + H+ + 1,2-didodecanoyl-sn-glycerol 3-phosphate in the cytosol. Diacylglycerol kinase (n-C12:0), encoded by UMNK88_4898.
- CDP-1,2-didodecanoylglycerol + Glycerol 3-phosphate → CMP + H+ + Phosphatidylglycerophosphate (didodecanoyl, n-C12:0) in the cytosol. Phosphatidylglycerol synthase (n-C12:0) (EC 2.7.8.5), encoded by pgsA.
- H2O + Phosphatidylglycerophosphate (didodecanoyl, n-C12:0) → Phosphatidylglycerol (didodecanoyl, n-C12:0) + Phosphate in the cytosol. Phosphatidylglycerol phosphate phosphatase (n-C14:0) (EC 3.1.3.27), encoded by UMNK88_1609 or UMNK88_468.
- 2-Acyl-sn-glycero-3-phosphoethanolamine (n-C12:0) + Phosphatidylglycerol (didodecanoyl, n-C12:0) → Acyl phosphatidylglycerol (n-C12:0) + Sn-Glycero-3-phosphoethanolamine in the cytosol. Lysophospholipase L2 (acyltransferase, 2-acyl-glycerophosphoethanolamine, n-C12:0), encoded by UMNK88_4638.
- 2-Acyl-sn-glycero-3-phosphoglycerol (n-C12:0) + Phosphatidylglycerol (didodecanoyl, n-C12:0) → Acyl phosphatidylglycerol (n-C12:0) + Glycerophosphoglycerol in the cytosol. Lysophospholipase L2 (acyltransferase, 2-acyl-glycerophosphoglycerol, n-C12:0), encoded by UMNK88_4638.
- Glycerophosphoglycerol + H2O → Glycerol 3-phosphate + Glycerol + H+ in the cytosol. Glycerophosphodiester phosphodiesterase (Glycerophosphoglycerol) (EC 3.1.4.46), encoded by UMNK88_4216.
- Glycerol 3-phosphate + Tetradecanoyl-phosphate (n-C14:0) → 1-tetradecanoyl-sn-glycerol 3-phosphate + H+ + Phosphate in the cytosol. Acyl-phosphate:glycerol-3-phosphate acyltransferase (C14:0), encoded by UMNK88_3811.
- 1-tetradecanoyl-sn-glycerol 3-phosphate + Myristoyl-ACP (n-C14:0ACP) → Acyl carrier protein + 1,2-ditetradecanoyl-sn-glycerol 3-phosphate in the cytosol. 1-tetradecanoyl-sn-glycerol 3-phosphate O-acyltransferase (n-C14:0) (EC 2.3.1.51), encoded by UMNK88_3773.
- CTP + H+ + 1,2-ditetradecanoyl-sn-glycerol 3-phosphate → CDP-1,2-ditetradecanoylglycerol + Diphosphate in the cytosol. CDP-diacylglycerol synthetase (n-C14:0) (EC 2.7.7.41), encoded by UMNK88_180.
- CDP-1,2-ditetradecanoylglycerol + H2O → CMP + 2 H+ + 1,2-ditetradecanoyl-sn-glycerol 3-phosphate in the cytosol. CDP-Diacylglycerol pyrophostatase (n-C14:0) (EC 3.6.1.26), encoded by cdh.
- H2O + 1,2-ditetradecanoyl-sn-glycerol 3-phosphate → 1,2-Diacyl-sn-glycerol (ditetradecanoyl, n-C14:0) + Phosphate in the cytosol. Phosphatidate phosphatase (n-C14:0), encoded by UMNK88_1609.
- 1,2-Diacyl-sn-glycerol (ditetradecanoyl, n-C14:0) + ATP → ADP + H+ + 1,2-ditetradecanoyl-sn-glycerol 3-phosphate in the cytosol. Diacylglycerol kinase (n-C14:0), encoded by UMNK88_4898.
- CDP-1,2-ditetradecanoylglycerol + Glycerol 3-phosphate → CMP + H+ + Phosphatidylglycerophosphate (ditetradecanoyl, n-C14:0) in the cytosol. Phosphatidylglycerol synthase (n-C14:0), encoded by pgsA.
- H2O + Phosphatidylglycerophosphate (ditetradecanoyl, n-C14:0) → Phosphatidylglycerol (ditetradecanoyl, n-C14:0) + Phosphate in the cytosol. Phosphatidylglycerol phosphate phosphatase (n-C14:0), encoded by UMNK88_1609 or UMNK88_468.
- 2-Acyl-sn-glycero-3-phosphoethanolamine (n-C14:0) + Phosphatidylglycerol (ditetradecanoyl, n-C14:0) → Acyl phosphatidylglycerol (n-C14:0) + Sn-Glycero-3-phosphoethanolamine in the cytosol. Lysophospholipase L2 (acyltransferase, 2-acyl-glycerophosphoethanolamine, n-C14:0), encoded by UMNK88_4638.
- 2-Acyl-sn-glycero-3-phosphoglycerol (n-C14:0) + Phosphatidylglycerol (ditetradecanoyl, n-C14:0) → Acyl phosphatidylglycerol (n-C14:0) + Glycerophosphoglycerol in the cytosol. Lysophospholipase L2 (acyltransferase, 2-acyl-glycerophosphoglycerol, n-C14:0), encoded by UMNK88_4638.
- CDP-1,2-ditetradecanoylglycerol + L-Serine → CMP + H+ + Phosphatidylserine (ditetradecanoyl, n-C14:0) in the cytosol. Phosphatidylserine syntase (n-C14:0), encoded by UMNK88_3238.
- H+ + Phosphatidylserine (ditetradecanoyl, n-C14:0) → CO2 + Phosphatidylethanolamine (ditetradecanoyl, n-C14:0) in the cytosol. Phosphatidylserine decarboxylase (n-C14:0), encoded by psd.
- Glycerol 3-phosphate + Tetradecanoyl-phosphate (n-C14:1) → 1-tetradec-7-enoyl-sn-glycerol 3-phosphate + H+ + Phosphate in the cytosol. Acyl-phosphate:glycerol-3-phosphate acyltransferase (C14:1), encoded by UMNK88_3811.
- 1-tetradec-7-enoyl-sn-glycerol 3-phosphate + Cis-tetradec-7-enoyl-[acyl-carrier protein] (n-C14:1) → Acyl carrier protein + 1,2-ditetradec-7-enoyl-sn-glycerol 3-phosphate in the cytosol. 1-tetradec-7-enoyl-sn-glycerol 3-phosphate O-acyltransferase (n-C14:1) (EC 2.3.1.51), encoded by UMNK88_3773.
- CTP + H+ + 1,2-ditetradec-7-enoyl-sn-glycerol 3-phosphate → CDP-1,2-ditetradec-7-enoylglycerol + Diphosphate in the cytosol. CDP-diacylglycerol synthetase (n-C14:1) (EC 2.7.7.41), encoded by UMNK88_180.
- CDP-1,2-ditetradec-7-enoylglycerol + H2O → CMP + 2 H+ + 1,2-ditetradec-7-enoyl-sn-glycerol 3-phosphate in the cytosol. CDP-Diacylglycerol pyrophostatase (n-C14:1) (EC 3.6.1.26), encoded by cdh.
- H2O + 1,2-ditetradec-7-enoyl-sn-glycerol 3-phosphate → 1,2-Diacyl-sn-glycerol (ditetradec-7-enoyl, n-C14:1) + Phosphate in the cytosol. Phosphatidate phosphatase (n-C14:1), encoded by UMNK88_1609.
- 1,2-Diacyl-sn-glycerol (ditetradec-7-enoyl, n-C14:1) + ATP → ADP + H+ + 1,2-ditetradec-7-enoyl-sn-glycerol 3-phosphate in the cytosol. Diacylglycerol kinase (n-C14:1), encoded by UMNK88_4898.
- CDP-1,2-ditetradec-7-enoylglycerol + Glycerol 3-phosphate → CMP + H+ + Phosphatidylglycerophosphate (ditetradec-7-enoyl, n-C14:1) in the cytosol. Phosphatidylglycerol synthase (n-C14:1), encoded by pgsA.
- H2O + Phosphatidylglycerophosphate (ditetradec-7-enoyl, n-C14:1) → Phosphatidylglycerol (ditetradec-7-enoyl, n-C14:1) + Phosphate in the cytosol. Phosphatidylglycerol phosphate phosphatase (n-C14:1), encoded by UMNK88_1609 or UMNK88_468.
- 2-Acyl-sn-glycero-3-phosphoethanolamine (n-C14:1) + Phosphatidylglycerol (ditetradec-7-enoyl, n-C14:1) → Acyl phosphatidylglycerol (n-C14:1) + Sn-Glycero-3-phosphoethanolamine in the cytosol. Lysophospholipase L2 (acyltransferase, 2-acyl-glycerophosphoethanolamine, n-C14:1), encoded by UMNK88_4638.
- 2-Acyl-sn-glycero-3-phosphoglycerol (n-C14:1) + Phosphatidylglycerol (ditetradec-7-enoyl, n-C14:1) → Acyl phosphatidylglycerol (n-C14:1) + Glycerophosphoglycerol in the cytosol. Lysophospholipase L2 (acyltransferase, 2-acyl-glycerophosphoglycerol, n-C14:1), encoded by UMNK88_4638.
- CDP-1,2-ditetradec-7-enoylglycerol + L-Serine → CMP + H+ + Phosphatidylserine (ditetradec-7-enoyl, n-C14:1) in the cytosol. Phosphatidylserine syntase (n-C14:1), encoded by UMNK88_3238.
- H+ + Phosphatidylserine (ditetradec-7-enoyl, n-C14:1) → CO2 + Phosphatidylethanolamine (ditetradec-7-enoyl, n-C14:1) in the cytosol. Phosphatidylserine decarboxylase (n-C14:1), encoded by psd.
- Glycerol 3-phosphate + Hexadecanoyl-phosphate (n-C16:0) → 1-hexadecanoyl-sn-glycerol 3-phosphate + H+ + Phosphate in the cytosol. Acyl-phosphate:glycerol-3-phosphate acyltransferase (C16:0), encoded by UMNK88_3811.
- 1-hexadecanoyl-sn-glycerol 3-phosphate + Palmitoyl-ACP (n-C16:0ACP) → Acyl carrier protein + 1,2-dihexadecanoyl-sn-glycerol 3-phosphate in the cytosol. 1-hexadecanoyl-sn-glycerol 3-phosphate O-acyltransferase (n-C16:0) (EC 2.3.1.51), encoded by UMNK88_3773.
- CTP + H+ + 1,2-dihexadecanoyl-sn-glycerol 3-phosphate → CDP-1,2-dihexadecanoylglycerol + Diphosphate in the cytosol. CDP-diacylglycerol synthetase (n-C16:0) (EC 2.7.7.41), encoded by UMNK88_180.
- CDP-1,2-dihexadecanoylglycerol + H2O → CMP + 2 H+ + 1,2-dihexadecanoyl-sn-glycerol 3-phosphate in the cytosol. CDP-Diacylglycerol pyrophostatase (n-C16:0) (EC 3.6.1.26), encoded by cdh.
- H2O + 1,2-dihexadecanoyl-sn-glycerol 3-phosphate → 1,2-Diacyl-sn-glycerol (dihexadecanoyl, n-C16:0) + Phosphate in the cytosol. Phosphatidate phosphatase (n-C16:0) (EC 3.1.3.4), encoded by UMNK88_1609.
- 1,2-Diacyl-sn-glycerol (dihexadecanoyl, n-C16:0) + ATP → ADP + H+ + 1,2-dihexadecanoyl-sn-glycerol 3-phosphate in the cytosol. Diacylglycerol kinase (n-C16:0) (EC 2.7.1.107), encoded by UMNK88_4898.
- CDP-1,2-dihexadecanoylglycerol + Glycerol 3-phosphate → CMP + H+ + Phosphatidylglycerophosphate (dihexadecanoyl, n-C16:0) in the cytosol. Phosphatidylglycerol synthase (n-C16:0) (EC 2.7.8.5), encoded by pgsA.
- H2O + Phosphatidylglycerophosphate (dihexadecanoyl, n-C16:0) → Phosphatidylglycerol (dihexadecanoyl, n-C16:0) + Phosphate in the cytosol. Phosphatidylglycerol phosphate phosphatase (n-C16:0) (EC 3.1.3.27), encoded by UMNK88_468 or UMNK88_1609.
- 2-Acyl-sn-glycero-3-phosphoethanolamine (n-C16:0) + Phosphatidylglycerol (dihexadecanoyl, n-C16:0) → Acyl phosphatidylglycerol (n-C16:0) + Sn-Glycero-3-phosphoethanolamine in the cytosol. Lysophospholipase L2 (acyltransferase, 2-acyl-glycerophosphoethanolamine, n-C16:0), encoded by UMNK88_4638.
- 2-Acyl-sn-glycero-3-phosphoglycerol (n-C16:0) + Phosphatidylglycerol (dihexadecanoyl, n-C16:0) → Acyl phosphatidylglycerol (n-C16:0) + Glycerophosphoglycerol in the cytosol. Lysophospholipase L2 (acyltransferase, 2-acyl-glycerophosphoglycerol, n-C16:0), encoded by UMNK88_4638.
- CDP-1,2-dihexadecanoylglycerol + L-Serine → CMP + H+ + Phosphatidylserine (dihexadecanoyl, n-C16:0) in the cytosol. Phosphatidylserine syntase (n-C16:0) (EC 2.7.8.8), encoded by UMNK88_3238.
- H+ + Phosphatidylserine (dihexadecanoyl, n-C16:0) → CO2 + Phosphatidylethanolamine (dihexadecanoyl, n-C16:0) in the cytosol. Phosphatidylserine decarboxylase (n-C16:0) (EC 4.1.1.65), encoded by psd.
- Glycerol 3-phosphate + Hexadecanoyl-phosphate (n-C16:1) → 1-hexadec-9-enoyl-sn-glycerol 3-phosphate + H+ + Phosphate in the cytosol. Acyl-phosphate:glycerol-3-phosphate acyltransferase (C16:1), encoded by UMNK88_3811.
- 1-hexadec-9-enoyl-sn-glycerol 3-phosphate + Cis-hexadec-9-enoyl-[acyl-carrier protein] (n-C16:1) → Acyl carrier protein + 1,2-dihexadec-9-enoyl-sn-glycerol 3-phosphate in the cytosol. 1-hexadec-7-enoyl-sn-glycerol 3-phosphate O-acyltransferase (n-C16:1) (EC 2.3.1.51), encoded by UMNK88_3773.
- CTP + H+ + 1,2-dihexadec-9-enoyl-sn-glycerol 3-phosphate → CDP-1,2-dihexadec-9-enoylglycerol + Diphosphate in the cytosol. CDP-diacylglycerol synthetase (n-C16:1) (EC 2.7.7.41), encoded by UMNK88_180.
- CDP-1,2-dihexadec-9-enoylglycerol + H2O → CMP + 2 H+ + 1,2-dihexadec-9-enoyl-sn-glycerol 3-phosphate in the cytosol. CDP-Diacylglycerol pyrophostatase (n-C16:1) (EC 3.6.1.26), encoded by cdh.
- H2O + 1,2-dihexadec-9-enoyl-sn-glycerol 3-phosphate → 1,2-Diacyl-sn-glycerol (dihexadec-9-enoyl, n-C16:1) + Phosphate in the cytosol. Phosphatidate phosphatase (n-C16:1), encoded by UMNK88_1609.
- 1,2-Diacyl-sn-glycerol (dihexadec-9-enoyl, n-C16:1) + ATP → ADP + H+ + 1,2-dihexadec-9-enoyl-sn-glycerol 3-phosphate in the cytosol. Diacylglycerol kinase (n-C16:1), encoded by UMNK88_4898.
- CDP-1,2-dihexadec-9-enoylglycerol + Glycerol 3-phosphate → CMP + H+ + Phosphatidylglycerophosphate (dihexadec-9-enoyl, n-C16:1) in the cytosol. Phosphatidylglycerol synthase (n-C16:1) (EC 2.7.8.5), encoded by pgsA.
- H2O + Phosphatidylglycerophosphate (dihexadec-9-enoyl, n-C16:1) → Phosphatidylglycerol (dihexadec-9-enoyl, n-C16:1) + Phosphate in the cytosol. Phosphatidylglycerol phosphate phosphatase (n-C16:1) (EC 3.1.3.27), encoded by UMNK88_1609 or UMNK88_468.
- 2 S-Adenosyl-L-methionine + Phosphatidylglycerol (dihexadec-9-enoyl, n-C16:1) → 2 S-Adenosyl-L-homocysteine + Cyclopropane phosphatidylglycerol (dihexadec-9,10-cyclo-anoyl, n-C16:0 cyclo) + 2 H+ in the cytosol. Cyclopropane fatty acid synthase (Phosphatidylglycerol, n-C16:0) (EC 2.1.1.79), encoded by UMNK88_2123.
- 2-Acyl-sn-glycero-3-phosphoethanolamine (n-C16:1) + Phosphatidylglycerol (dihexadec-9-enoyl, n-C16:1) → Acyl phosphatidylglycerol (n-C16:1) + Sn-Glycero-3-phosphoethanolamine in the cytosol. Lysophospholipase L2 (acyltransferase, 2-acyl-glycerophosphoethanolamine, n-C16:1), encoded by UMNK88_4638.
- 2-Acyl-sn-glycero-3-phosphoglycerol (n-C16:1) + Phosphatidylglycerol (dihexadec-9-enoyl, n-C16:1) → Acyl phosphatidylglycerol (n-C16:1) + Glycerophosphoglycerol in the cytosol. Lysophospholipase L2 (acyltransferase, 2-acyl-glycerophosphoglycerol, n-C16:1), encoded by UMNK88_4638.
- CDP-1,2-dihexadec-9-enoylglycerol + L-Serine → CMP + H+ + Phosphatidylserine (dihexadec-9-enoyl, n-C16:1) in the cytosol. Phosphatidylserine syntase (n-C16:1) (EC 2.7.8.8), encoded by UMNK88_3238.
- H+ + Phosphatidylserine (dihexadec-9-enoyl, n-C16:1) → CO2 + Phosphatidylethanolamine (dihexadec-9enoyl, n-C16:1) in the cytosol. Phosphatidylserine decarboxylase (n-C16:1) (EC 4.1.1.65), encoded by psd.
- 2 S-Adenosyl-L-methionine + Phosphatidylethanolamine (dihexadec-9enoyl, n-C16:1) → 2 S-Adenosyl-L-homocysteine + Cyclopropane phosphatidylethanolamine (dihexadec-9,10-cyclo-anoyl, n-C16:0 cyclo) + 2 H+ in the cytosol. Cyclopropane fatty acid synthase (Phosphatidylethanolamine, n-C16:0) (EC 2.1.1.79), encoded by UMNK88_2123.
- Glycerol 3-phosphate + Octadecanoyl-phosphate (n-C18:0) → 1-octadecanoyl-sn-glycerol 3-phosphate + H+ + Phosphate in the cytosol. Acyl-phosphate:glycerol-3-phosphate acyltransferase (C18:0), encoded by UMNK88_3811.
- 1-octadecanoyl-sn-glycerol 3-phosphate + Octadecanoyl-ACP (n-C18:0ACP) → Acyl carrier protein + 1,2-dioctadecanoyl-sn-glycerol 3-phosphate in the cytosol. 1-octadecanoyl-sn-glycerol 3-phosphate O-acyltransferase (n-C18:0) (EC 2.3.1.51), encoded by UMNK88_3773.
- CTP + H+ + 1,2-dioctadecanoyl-sn-glycerol 3-phosphate → CDP-1,2-dioctadecanoylglycerol + Diphosphate in the cytosol. CDP-diacylglycerol synthetase (n-C18:0) (EC 2.7.7.41), encoded by UMNK88_180.
- CDP-1,2-dioctadecanoylglycerol + H2O → CMP + 2 H+ + 1,2-dioctadecanoyl-sn-glycerol 3-phosphate in the cytosol. CDP-Diacylglycerol pyrophostatase (n-C18:0) (EC 3.6.1.26), encoded by cdh.
- H2O + 1,2-dioctadecanoyl-sn-glycerol 3-phosphate → 1,2-Diacyl-sn-glycerol (dioctadecanoyl, n-C18:0) + Phosphate in the cytosol. Phosphatidate phosphatase (n-C18:0), encoded by UMNK88_1609.
- 1,2-Diacyl-sn-glycerol (dioctadecanoyl, n-C18:0) + ATP → ADP + H+ + 1,2-dioctadecanoyl-sn-glycerol 3-phosphate in the cytosol. Diacylglycerol kinase (n-C18:0), encoded by UMNK88_4898.
- CDP-1,2-dioctadecanoylglycerol + Glycerol 3-phosphate → CMP + H+ + Phosphatidylglycerophosphate (dioctadecanoyl, n-C18:0) in the cytosol. Phosphatidylglycerol synthase (n-C18:0) (EC 2.7.8.5), encoded by pgsA.
- H2O + Phosphatidylglycerophosphate (dioctadecanoyl, n-C18:0) → Phosphatidylglycerol (dioctadecanoyl, n-C18:0) + Phosphate in the cytosol. Phosphatidylglycerol phosphate phosphatase (n-C18:0) (EC 3.1.3.27), encoded by UMNK88_468 or UMNK88_1609.
- 2-Acyl-sn-glycero-3-phosphoethanolamine (n-C18:0) + Phosphatidylglycerol (dioctadecanoyl, n-C18:0) → Acyl phosphatidylglycerol (n-C18:0) + Sn-Glycero-3-phosphoethanolamine in the cytosol. Lysophospholipase L2 (acyltransferase, 2-acyl-glycerophosphoethanolamine, n-C18:0), encoded by UMNK88_4638.
- 2-Acyl-sn-glycero-3-phosphoglycerol (n-C18:0) + Phosphatidylglycerol (dioctadecanoyl, n-C18:0) → Acyl phosphatidylglycerol (n-C18:0) + Glycerophosphoglycerol in the cytosol. Lysophospholipase L2 (acyltransferase, 2-acyl-glycerophosphoglycerol, n-C18:0), encoded by UMNK88_4638.
- CDP-1,2-dioctadecanoylglycerol + L-Serine → CMP + H+ + Phosphatidylserine (dioctadecanoyl, n-C18:0) in the cytosol. Phosphatidylserine syntase (n-C18:0) (EC 2.7.8.8), encoded by UMNK88_3238.
- H+ + Phosphatidylserine (dioctadecanoyl, n-C18:0) → CO2 + Phosphatidylethanolamine (dioctadecanoyl, n-C18:0) in the cytosol. Phosphatidylserine decarboxylase (n-C18:0) (EC 4.1.1.65), encoded by psd.
- Glycerol 3-phosphate + Palmitoyl-ACP (n-C16:0ACP) → 1-hexadecanoyl-sn-glycerol 3-phosphate + Acyl carrier protein in the cytosol. Glycerol-3-phosphate acyltransferase (C16:0) (EC 2.3.1.15), encoded by acpP and UMNK88_4897.
- Glycerol 3-phosphate + Cis-hexadec-9-enoyl-[acyl-carrier protein] (n-C16:1) → 1-hexadec-9-enoyl-sn-glycerol 3-phosphate + Acyl carrier protein in the cytosol. Glycerol-3-phosphate acyltransferase (C16:1) (EC 2.3.1.15), encoded by acpP and UMNK88_4897.
- Glycerol 3-phosphate + Octadecanoyl-ACP (n-C18:0ACP) → 1-octadecanoyl-sn-glycerol 3-phosphate + Acyl carrier protein in the cytosol. Glycerol-3-phosphate acyltransferase (C18:0) (EC 2.3.1.15), encoded by acpP and UMNK88_4897.
- Glycerol 3-phosphate + Cis-octadec-11-enoyl-[acyl-carrier protein] (n-C18:1) → 1-octadec-11-enoyl-sn-glycerol 3-phosphate + Acyl carrier protein in the cytosol. Glycerol-3-phosphate acyltransferase (C18:1) (EC 2.3.1.15), encoded by acpP and UMNK88_4897.
- Dodecanoyl-ACP (n-C12:0ACP) + Glycerol 3-phosphate → 1-dodecanoyl-sn-glycerol 3-phosphate + Acyl carrier protein in the cytosol. Glycerol-3-phosphate acyltransferase (C12:0) (EC 2.3.1.15), encoded by acpP and UMNK88_4897.
- Glycerol 3-phosphate + Myristoyl-ACP (n-C14:0ACP) → 1-tetradecanoyl-sn-glycerol 3-phosphate + Acyl carrier protein in the cytosol. Glycerol-3-phosphate acyltransferase (C14:0) (EC 2.3.1.15), encoded by acpP and UMNK88_4897.
- Glycerol 3-phosphate + Cis-tetradec-7-enoyl-[acyl-carrier protein] (n-C14:1) → 1-tetradec-7-enoyl-sn-glycerol 3-phosphate + Acyl carrier protein in the cytosol. Glycerol-3-phosphate acyltransferase (C14:1) (EC 2.3.1.15), encoded by acpP and UMNK88_4897.
- CDP-1,2-didodecanoylglycerol + L-Serine → CMP + H+ + Phosphatidylserine (didodecanoyl, n-C12:0) in the cytosol. Phosphatidylserine syntase (n-C12:0) (EC 2.7.8.8), encoded by UMNK88_3238.
- H+ + Phosphatidylserine (didodecanoyl, n-C12:0) → CO2 + Phosphatidylethanolamine (didodecanoyl, n-C12:0) in the cytosol. Phosphatidylserine decarboxylase (n-C12:0) (EC 4.1.1.65), encoded by psd.
- 2-Acyl-sn-glycero-3-phosphoglycerol (n-C18:1) + Phosphatidylglycerol (dioctadec-11-enoyl, n-C18:1) → Acyl phosphatidylglycerol (n-C18:1) + Glycerophosphoglycerol in the cytosol. Lysophospholipase L2 (acyltransferase, 2-acyl-glycerophosphoglycerol, n-C18:1), encoded by UMNK88_4638.
- CDP-1,2-dioctadec-11-enoylglycerol + L-Serine → CMP + H+ + Phosphatidylserine (dioctadec-11-enoyl, n-C18:1) in the cytosol. Phosphatidylserine syntase (n-C18:1) (EC 2.7.8.8), encoded by UMNK88_3238.
- H+ + Phosphatidylserine (dioctadec-11-enoyl, n-C18:1) → CO2 + Phosphatidylethanolamine (dioctadec-11-enoyl, n-C18:1) in the cytosol. Phosphatidylserine decarboxylase (n-C18:1) (EC 4.1.1.65), encoded by psd.
- 2 S-Adenosyl-L-methionine + Phosphatidylethanolamine (dioctadec-11-enoyl, n-C18:1) → 2 S-Adenosyl-L-homocysteine + Cyclopropane phosphatidylethanolamine (dioctadec-11,12-cyclo-anoyl, n-C18:0 cyclo) + 2 H+ in the cytosol. Cyclopropane fatty acid synthase (Phosphatidylethanolamine, n-C18:0) (EC 2.1.1.79), encoded by UMNK88_2123.
- H2O + Octadecanoyl-phosphate (n-C18:1) → 2 H+ + Octadecenoate (n-C18:1) + Phosphate in the cytosol. Acylphosphatase (C18:1), encoded by UMNK88_1124.
- 2-Acyl-sn-glycero-3-phosphoethanolamine (n-C18:1) + ATP + Octadecenoate (n-C18:1) → AMP + Phosphatidylethanolamine (dioctadec-11-enoyl, n-C18:1) + Diphosphate in the cytosol. 2-acyl-glycerophospho-ethanolamine acyltransferase (n-C18:1), encoded by UMNK88_3521.
- 2-Acyl-sn-glycero-3-phosphoglycerol (n-C18:1) + ATP + Octadecenoate (n-C18:1) → AMP + Phosphatidylglycerol (dioctadec-11-enoyl, n-C18:1) + Diphosphate in the cytosol. 2-acyl-glycerophospho-glycerol acyltransferase (n-C18:1), encoded by UMNK88_3521.
- Dodecanoyl-ACP (n-C12:0ACP) + H+ + Phosphate → Acyl carrier protein + Dodecanoly-phosphate (n-C12:0) in the cytosol. Acyl-(acyl carrier protein):phosphate acyltransferase (C12:0), encoded by acpP and plsX.
- Dodecanoly-phosphate (n-C12:0) + H2O → Dodecanoate (n-C12:0) + 2 H+ + Phosphate in the cytosol. Acylphosphatase (C12:0), encoded by UMNK88_1124.
- 2-Acyl-sn-glycero-3-phosphoethanolamine (n-C12:0) + ATP + Dodecanoate (n-C12:0) → AMP + Phosphatidylethanolamine (didodecanoyl, n-C12:0) + Diphosphate in the cytosol. 2-acyl-glycerophospho-ethanolamine acyltransferase (n-C12:0), encoded by UMNK88_3521.
- 2-Acyl-sn-glycero-3-phosphoglycerol (n-C12:0) + ATP + Dodecanoate (n-C12:0) → AMP + Phosphatidylglycerol (didodecanoyl, n-C12:0) + Diphosphate in the cytosol. 2-acyl-glycerophospho-glycerol acyltransferase (n-C12:0), encoded by UMNK88_3521.
- H+ + Myristoyl-ACP (n-C14:0ACP) + Phosphate → Acyl carrier protein + Tetradecanoyl-phosphate (n-C14:0) in the cytosol. Acyl-(acyl carrier protein):phosphate acyltransferase (C14:0), encoded by acpP and plsX.
- H2O + Tetradecanoyl-phosphate (n-C14:0) → 2 H+ + Phosphate + Tetradecanoate (n-C14:0) in the cytosol. Acylphosphatase (C14:0), encoded by UMNK88_1124.
- 2-Acyl-sn-glycero-3-phosphoethanolamine (n-C14:0) + ATP + Tetradecanoate (n-C14:0) → AMP + Phosphatidylethanolamine (ditetradecanoyl, n-C14:0) + Diphosphate in the cytosol. 2-acyl-glycerophospho-ethanolamine acyltransferase (n-C14:0), encoded by UMNK88_3521.
- 2-Acyl-sn-glycero-3-phosphoglycerol (n-C14:0) + ATP + Tetradecanoate (n-C14:0) → AMP + Phosphatidylglycerol (ditetradecanoyl, n-C14:0) + Diphosphate in the cytosol. 2-acyl-glycerophospho-glycerol acyltransferase (n-C14:0), encoded by UMNK88_3521.
- H+ + Phosphate + Cis-tetradec-7-enoyl-[acyl-carrier protein] (n-C14:1) → Acyl carrier protein + Tetradecanoyl-phosphate (n-C14:1) in the cytosol. Acyl-(acyl carrier protein):phosphate acyltransferase (C14:1), encoded by acpP and plsX.
- H2O + Tetradecanoyl-phosphate (n-C14:1) → 2 H+ + Phosphate + Tetradecenoate (n-C14:1) in the cytosol. Acylphosphatase (C14:1), encoded by UMNK88_1124.
- 2-Acyl-sn-glycero-3-phosphoethanolamine (n-C14:1) + ATP + Tetradecenoate (n-C14:1) → AMP + Phosphatidylethanolamine (ditetradec-7-enoyl, n-C14:1) + Diphosphate in the cytosol. 2-acyl-glycerophospho-ethanolamine acyltransferase (n-C14:1), encoded by UMNK88_3521.
- 2-Acyl-sn-glycero-3-phosphoglycerol (n-C14:1) + ATP + Tetradecenoate (n-C14:1) → AMP + Phosphatidylglycerol (ditetradec-7-enoyl, n-C14:1) + Diphosphate in the cytosol. 2-acyl-glycerophospho-glycerol acyltransferase (n-C14:1), encoded by UMNK88_3521.
- H+ + Palmitoyl-ACP (n-C16:0ACP) + Phosphate → Acyl carrier protein + Hexadecanoyl-phosphate (n-C16:0) in the cytosol. Acyl-(acyl carrier protein):phosphate acyltransferase (C16:0), encoded by acpP and plsX.
- H2O + Hexadecanoyl-phosphate (n-C16:0) → 2 H+ + Hexadecanoate (n-C16:0) + Phosphate in the cytosol. Acylphosphatase (C16:0), encoded by UMNK88_1124.
- 2-Acyl-sn-glycero-3-phosphoethanolamine (n-C16:0) + ATP + Hexadecanoate (n-C16:0) → AMP + Phosphatidylethanolamine (dihexadecanoyl, n-C16:0) + Diphosphate in the cytosol. 2-acyl-glycerophospho-ethanolamine acyltransferase (n-C16:0) (EC 2.3.1.40), encoded by UMNK88_3521.
- 2-Acyl-sn-glycero-3-phosphoglycerol (n-C16:0) + ATP + Hexadecanoate (n-C16:0) → AMP + Phosphatidylglycerol (dihexadecanoyl, n-C16:0) + Diphosphate in the cytosol. 2-acyl-glycerophospho-glycerol acyltransferase (n-C16:0), encoded by UMNK88_3521.
- H+ + Cis-hexadec-9-enoyl-[acyl-carrier protein] (n-C16:1) + Phosphate → Acyl carrier protein + Hexadecanoyl-phosphate (n-C16:1) in the cytosol. Acyl-(acyl carrier protein):phosphate acyltransferase (C16:1), encoded by acpP and plsX.
- H2O + Hexadecanoyl-phosphate (n-C16:1) → 2 H+ + Hexadecenoate (n-C16:1) + Phosphate in the cytosol. Acylphosphatase (C16:1), encoded by UMNK88_1124.
- 2-Acyl-sn-glycero-3-phosphoethanolamine (n-C16:1) + ATP + Hexadecenoate (n-C16:1) → AMP + Phosphatidylethanolamine (dihexadec-9enoyl, n-C16:1) + Diphosphate in the cytosol. 2-acyl-glycerophospho-ethanolamine acyltransferase (n-C16:1), encoded by UMNK88_3521.
- 2-Acyl-sn-glycero-3-phosphoglycerol (n-C16:1) + ATP + Hexadecenoate (n-C16:1) → AMP + Phosphatidylglycerol (dihexadec-9-enoyl, n-C16:1) + Diphosphate in the cytosol. 2-acyl-glycerophospho-glycerol acyltransferase (n-C16:1), encoded by UMNK88_3521.
- H+ + Octadecanoyl-ACP (n-C18:0ACP) + Phosphate → Acyl carrier protein + Octadecanoyl-phosphate (n-C18:0) in the cytosol. Acyl-(acyl carrier protein):phosphate acyltransferase (C18:0), encoded by acpP and plsX.
- H2O + Octadecanoyl-phosphate (n-C18:0) → 2 H+ + Octadecanoate (n-C18:0) + Phosphate in the cytosol. Acylphosphatase (C18:0), encoded by UMNK88_1124.
- 2-Acyl-sn-glycero-3-phosphoethanolamine (n-C18:0) + ATP + Octadecanoate (n-C18:0) → AMP + Phosphatidylethanolamine (dioctadecanoyl, n-C18:0) + Diphosphate in the cytosol. 2-acyl-glycerophospho-ethanolamine acyltransferase (n-C18:0) (EC 2.3.1.40), encoded by UMNK88_3521.